microRNA: hsa-miR-548c-5p
Species: Homo sapiens
Database: miRTarBase
Content: experimentally tested microRNA to target interactions; genes are those of the organism named

Repressed targets with strong evidence (1):
- FOXC2 (forkhead box C2): Luciferase reporter assay, Immunoprecipitaion (IP); PMID 31531679

Weak evidence from HITS-CLIP, PMID 19536157 (4):
ZBTB37 RYBP SDAD1 SETD7

Weak evidence from HITS-CLIP, PMID 23313552 (5):
ITGB8, AQP3, MKI67, SLC43A3, PCGF5

Weak evidence from HITS-CLIP, PMID 23706177 (1):
- MTHFD1 (methylenetetrahydrofolate dehydrogenase, cyclohydrolase and formyltetrahydrofolate synthetase 1)

Weak evidence from HITS-CLIP, PMID 23824327 (7):
CLDN16, CTCFL, EBNA1BP2, KDM5A, LYRM2, PLEKHG7, PRKG2

Weak evidence from HITS-CLIP, PMID 24906430 (1):
- SMIM15 (small integral membrane protein 15)

Weak evidence from HITS-CLIP, PMID 27418678 (3):
MYO18A, AKAP11, ZNF395

Weak evidence from PAR-CLIP, PMID 20371350 (31):
- YAP1 (Yes1 associated transcriptional regulator)
- BACH1 (BTB domain and CNC homolog 1)
- LEPROT (leptin receptor overlapping transcript)
- MAP2K1 (mitogen-activated protein kinase kinase 1)
- KIAA1586 (KIAA1586)
- THRAP3 (thyroid hormone receptor associated protein 3)
- VDAC2 (voltage dependent anion channel 2)
- TBC1D13 (TBC1 domain family member 13)
- GRPEL2 (GrpE like 2, mitochondrial)
- COMMD3-BMI1 (COMMD3-BMI1 readthrough)
- MPZL1 (myelin protein zero like 1)
- RAB8B (RAB8B, member RAS oncogene family)
- FOXK1 (forkhead box K1)
- CBX3 (chromobox 3)
- CLDN12 (claudin 12)
- PRRC1 (proline rich coiled-coil 1)
- KIF3A (kinesin family member 3A)
- ZWINT (ZW10 interacting kinetochore protein)
- ZNF724 (zinc finger protein 724)
- KHSRP (KH-type splicing regulatory protein)
- ZBTB43 (zinc finger and BTB domain containing 43)
- RCC2 (regulator of chromosome condensation 2)
- PLAGL2 (PLAG1 like zinc finger 2)
- BMI1 (BMI1 proto-oncogene, polycomb ring finger)
- SLC67A2 (solute carrier family 67 member 2)
- CCDC80 (coiled-coil domain containing 80)
- HSP90AA1 (heat shock protein 90 alpha family class A member 1)
- TNIP2 (TNFAIP3 interacting protein 2)
- NHS (NHS actin remodeling regulator)
- BBS10 (Bardet-Biedl syndrome 10)
- MSANTD4 (Myb/SANT DNA binding domain containing 4 with coiled-coils)

Weak evidence from PAR-CLIP, PMID 21572407 (51):
ABHD5 ACSM2B ANGPTL3 ATP5MC3 CHEK2 CRNKL1 DR1 ENPP5 ESYT1 FAM135A FAM53C FOXN2 G3BP1 GIMAP4 GPC4 GPR27 H2BC5 HMGN2 HOXA13 HPRT1 KATNAL1 KLF7 KLHL28 KLRC3 KPNA1
LIPA MAP2K4 METTL8 MKLN1 PARP15 PCMTD1 PDE12 PEX7 PRELID1 PTBP1 PTP4A1 RGPD4 RPL7L1 SH3BGRL SIK1 SIX4 SLC35D4 SLC5A3 SPC25 SPCS3 SYNCRIP UBE2D2 UBE2H WBP4 XIAP
XKR9

Weak evidence from PAR-CLIP, PMID 22012620 (16):
GDE1, CSE1L, RBM4B, TMEM41B, EFNA5, ETNK1, ARL13B, CCNB1, PANX1, HMBOX1, RAB32, PAFAH1B2, IKZF5, FRY, SLC9A4, SHISA9

Weak evidence from PAR-CLIP, PMID 22100165 (17):
FEM1C, GTF2H5, MCC, MRPS5, NECTIN3, NEK7, PLET1, PRPS1L1, PTCHD1, SAMD8, SEM1, TM6SF1, VLDLR, ZDHHC21, ZNF207, ZNF562, ZNRF2

Weak evidence from PAR-CLIP, PMID 22291592 (1):
- ZBTB20 (zinc finger and BTB domain containing 20)

Weak evidence from PAR-CLIP, PMID 23446348 (16):
ACTN4 ANP32B BRIX1 CYP20A1 DDIT4 GRM5 LRRC55 MTHFD2 NPM3 POLR1B RSBN1 TM9SF3 TRA2B YOD1 ZNF154 ZNF711

Weak evidence from PAR-CLIP, PMID 23592263 (20):
AGO2 ALG9 ANKEF1 CEP120 DDB1 ERH FAM3C GTPBP2 IL6ST IPMK KIF2C KLHL11 MDFIC MTMR6 PEG10 PHB2 SMAD5 XRCC6 YWHAE ZBTB38

Weak evidence from PAR-CLIP, PMID 24398324 (14):
- CAPZA1 (capping actin protein of muscle Z-line subunit alpha 1)
- CDC50B (cell division cycle 50 P4-ATPase accessory subunit B)
- CDK4 (cyclin dependent kinase 4)
- CELSR3 (cadherin EGF LAG seven-pass G-type receptor 3)
- CLIP1 (CAP-Gly domain containing linker protein 1)
- INHBA (inhibin subunit beta A)
- PTBP2 (polypyrimidine tract binding protein 2)
- SMG1 (SMG1 nonsense mediated mRNA decay associated PI3K related kinase)
- SPPL2A (signal peptide peptidase like 2A)
- SPRYD4 (SPRY domain containing 4)
- SVOP (SV2 related protein)
- TRIM37 (tripartite motif containing 37)
- UBE2D1 (ubiquitin conjugating enzyme E2 D1)
- USP53 (ubiquitin specific peptidase 53)

Weak evidence from PAR-CLIP, PMID 26701625 (6):
PPP1R18, PTPN1, SDE2, NACC2, UHMK1, PKD1

Weak evidence from PAR-CLIP, PMID 27292025 (6):
- CD47 (CD47 molecule)
- CDKL2 (cyclin dependent kinase like 2)
- RBMS2 (RNA binding motif single stranded interacting protein 2)
- RDH11 (retinol dehydrogenase 11)
- TPRA1 (transmembrane protein adipocyte associated 1)
- ZMPSTE24 (zinc metallopeptidase STE24)
